pyrimidine ribonucleotides interconversion

Organism: Mus musculus
Source: MouseCyc (gene list; steps from MetaCyc)

Reaction steps:
1. 2 H2O + UTP => 2 H+ + 2 phosphate + UMP (EC 3.6.1.5; RXN-12199)
   follows step 5
2. UDP + H2O => phosphate + UMP + H+ (EC 3.6.1.6; RXN-12197)
   follows step 3
3. ATP + UMP => ADP + UDP (EC 2.7.4.22, 2.7.4.14; RXN-12002)
   follows step 1
4. H2O + UTP => H+ + phosphate + UDP (EC 3.6.1.15; RXN-12196)
   follows step 5
5. ATP + UDP => ADP + UTP (EC 2.7.4.6; UDPKIN-RXN)
   follows step 3
6. ATP + UTP + L-glutamine + H2O => 2 H+ + ADP + phosphate + CTP + L-glutamate (EC 6.3.4.2; CTPSYN-RXN)
7. H2O + CTP => H+ + phosphate + CDP (EC 3.6.1.15; RXN-12195)
8. ADP + CTP => ATP + CDP (EC 2.7.4.6; CDPKIN-RXN)
   follows step 6
9. CDP + H2O => phosphate + CMP + H+ (EC 3.6.1.6; RXN-12198)
   follows step 7, 11
10. 2 H2O + CTP => 2 H+ + 2 phosphate + CMP (EC 3.6.1.5; RXN-12200)
   follows step 6
11. ATP + CMP <=> ADP + CDP (EC 2.7.4.14, 2.7.4.25; RXN-11832)
   follows step 9

Genes (12): Cmpk1, Cmpk2, Nme7, Ctps1, Ctps2, Nme6, Nme1, Nme2, Nme3, Nme4, Nme5, Rp2

Identifier: PWY-5687
Synonyms: pyrimidine biosynthesis
Pathway class: Pyrimidine Nucleotide Biosynthesis
Linked pathways: UMP -> UMP biosynthesis I

Summary (from the reference record of this pathway):
General Background

Pyrimidine and purine nucleotides represent fundamental compounds central to both primary metabolism and many aspects of secondary plant metabolism. Involved in many cellular processes, pyrimidines are considered of vital importance for growth, development and reproduction [PMID 16669783, 9576794]. The de novo biosynthesis of pyrimidine ribonucleotides gives rise to UMP (UMP) from which all other pyrimidines within the cell are derived. Further phosphotransfer and nucleotide modification reactions (illustrated in this pathway) convert the monophosphate to diphosphate and triphosphate nucleotides. UDP is of special importance as it serves as a glycosyl carrier in a plethora of reactions involved in many primary and secondary metabolism pathways.

About This Pathway

The pyrimidine nucleotide metabolism enclosing phosphotransfer and nucleotide modification routes appears to connect to a network of interacting metabolic pathways involved in growth and development which is not well understood [PMID 15561724].

The first enzyme of the pathway, UMP kinase, catalyzes the phosphorylation of UMP to form UDP. The enzyme from plants catalyzes both the formation of UDP and CDP from their corresponding monophosphates, and was thus named UMP/CMP kinase [PMID 15604701]. The conserved glycine-rich sequence GGPG(S/A)GK, a hallmark for all eukaryotic monophosphokinases [PMID 17143579], has been found of significant importance for ATP binding and enzyme catalysis [PMID 1303803].

The next enzyme in the pathway, nucleoside diphosphate kinase (NDK), catalyzes a reaction in which the terminal phosphate of a nucleoside-triphosphate is transferred to a nucleoside-diphosphate - in this case, the transfer of a phosphate from ATP to UDP, forming UTP. The enzyme has a broad substrate specificity, and is involved in the biosynthesis of several nucleoside-triphosphates, including formation of CTP from CDP. In Arabidopsis thaliana the enzyme is encoded by a small gene family and has been demonstrated to mediate polar auxin transport in plants [PMID 15927941] and interact with other proteins conferring stress tolerance [PMID 12506203].

Interconversion between thymidine and cytidine nucleosides is made possible by the glutamine (or ammonia)-dependnet enzyme CTP synthetase.
